The Polymeric Nanofluidic Membrane (PNM) Family (TC 1.D.240)
============================================================

Transporter Classification Database family. Class 1: Channels/Pores; subclass 1.D: Non-Ribosomally Synthesized Channels.

The Polymeric Nanofluidic Membrane (PNM) Family Polymeric nanofluidic membranes for efficient ionic transport has been engineered, and the biomimetic design, material construction, and advanced functionalities have been described (Chen et al. 2022). Design elements extracted from biological ion channels guide the engineering of artificial nanofluidic membranes for efficient ionic transport and spawn biomimetic devices with potential in many cutting-edge areas. In this context, polymeric nanofluidic membranes can be especially attractive because of their inherent flexibility and benign processability, which facilitate massive fabrication and facile device integration for large-scale applications. The state-of-the-art achievements of polymeric nanofluidic membranes have been systematically summarized (Chen et al. 2022). Theoretical fundamentals underlying both biological and synthetic ion channels were first introduced, and then the advances of engineering polymeric nanofluidic membranes were then detailed from aspects of structural design, material construction, and chemical functionalization, emphasizing their broad chemical and reticular/topological variety as well as considerable property tunability. This review expands on examples of evolving these polymeric membranes into macroscopic devices and their potentials in addressing compelling issues in energy conversion and storage systems where efficient ion transport is highly desirable. Finally, a brief outlook on possible future developments in this field is provided (Chen et al. 2022).